# adenosine ribohydrolase
KEGG reaction R01245

Equation
Adenosine + H2O <=> Adenine + D-Ribose

Compounds
- H2O (C00001, H2O)
- D-Ribose (C00121, C5H10O5)
- Adenine (C00147, C5H5N5)
- Adenosine (C00212, C10H13N5O4)

Substrate-product pairs
- Adenine / Adenosine (RC00063)
- D-Ribose / Adenosine (RC00318)

Pathways
- Purine metabolism (map00230)
- Metabolic pathways (map01100)
- Nucleotide metabolism (map01232)

Enzymes
- purine nucleosidase (EC 3.2.2.1)
- adenosine nucleosidase (EC 3.2.2.7)

Orthologs
- purine nucleosidase (K01239)

Cross-references
- RHEA: 18672
